Glycine biosynthesis in Halobacterium salinarum (strain ATCC 700922 / JCM 11081 / NRC-1) (Halobacterium halobium)

Class: Amino-acid biosynthesis

Sub-pathway: glycine from L-serine
Step 1 of 1: Serine hydroxymethyltransferase, gene glyA (VNG_1414G), UniProt Q9HPY5, EC 2.1.2.1
  (6R)-5,10-methylene-5,6,7,8-tetrahydrofolate + glycine + H2O = (6S)-5,6,7,8-tetrahydrofolate + L-serine [RHEA:15481]
  Cofactors: pyridoxal 5'-phosphate
  Location: Cytoplasm
  Evidence for the pathway: by sequence model
